Reaction: D-Erythrose <-> D-Erythrulose (SABIO-RK)

Thermotoga maritima: Acting on carbohydrates and derivatives (EC 5.1.3), iolO (Q9WYP7). Source: TM0416, a Hyperthermophilic Promiscuous Nonphosphorylated Sugar Isomerase, Catalyzes Various C5 and C6 Epimerization Reactions (PMID 28258150).
  D-Erythrose => D-Erythrulose; cofactor Mn2+; rate law Michaelis-Menten; recombinant; 70 °C; concentration(Mn2+) 0.001 M, concentration(unknown compound) 1 mg/ml, kcat/Km(D-Erythrose) 2.833 ± 0.1667 M^-1 s^-1, kcat 1.247 ± 0.13 s^-1, Vmax 2.05e-05 ± 2.167e-06 mol s^-1 g^-1, Km(D-Erythrose) 0.452 ± 0.019 M, concentration(D-Erythrose) 0.005 to 0.1 M
  D-Erythrulose => D-Erythrose; cofactor Mn2+; rate law Michaelis-Menten; recombinant; 70 °C; Vmax 1.333e-06 ± 1.667e-07 mol s^-1 g^-1, concentration(Mn2+) 0.001 M, kcat 0.07833 ± 0.01167 s^-1, kcat/Km(D-Erythrulose) 1 ± 0.1667 M^-1 s^-1, concentration(unknown compound) 1 mg/ml, Km(D-Erythrulose) 0.078 ± 0.022 M
  D-Erythrose => D-Erythrulose; cofactor Mn2+